Tricarboxylic acid cycle in Actinobacillus pleuropneumoniae serotype 5b (strain L20)

Class: Carbohydrate metabolism

Sub-pathway: oxaloacetate from (S)-malate (quinone route)
Step 1 of 1: Probable malate:quinone oxidoreductase, gene mqo (APL_1414), UniProt A3N262, EC 1.1.5.4
  (S)-malate + a quinone = a quinol + oxaloacetate [RHEA:46012]
  Cofactors: FAD
  Evidence for the pathway: by sequence model

Sub-pathway: succinate from succinyl-CoA (ligase route)
Step 1 of 1: Succinate--CoA ligase [ADP-forming] subunit beta, gene sucC (APL_0452), UniProt A3MZH0, EC 6.2.1.5
  succinyl-CoA + ADP + phosphate => succinate + ATP + CoA [RHEA:17661]
  succinyl-CoA + GDP + phosphate => GTP + succinate + CoA [RHEA:22120]
  Cofactors: Mg(2+)
  Function: Succinyl-CoA synthetase functions in the citric acid cycle (TCA), coupling the hydrolysis of succinyl-CoA to the synthesis of either ATP or GTP and thus represents the only step of substrate-level phosphorylation in the TCA. The beta subunit provides nucleotide specificity of the enzyme and binds the substrate succinate, while the binding sites for coenzyme A and phosphate are found in the alpha subunit.
  Evidence for the pathway: by sequence model
